Organism: Homo sapiens

Complexes listed under this subunit:
1. [this subunit] x2 [PDB; PDB:3bvo]

Subunit: HSCB